A KEGG ortholog group

[Functional classification]
* KEGG Orthology (KO) > Brite Hierarchies > Protein families: metabolism > Cytochrome P450
* Cytochrome P450 > Cytochrome P450, bacteria type > CYP109 family

The ortholog described above: cytochrome P450 family 109
KEGG ortholog K23138
Symbol: CYP109
EC: 1.14.-.-

[Genes in model organisms]
* Bacillus subtilis subsp. subtilis 168: yjiB

[Cross-references]
* COG: COG2124

[References]
* Girhard M et al. Characterization of the versatile monooxygenase CYP109B1 from Bacillus subtilis. Appl Microbiol Biotechnol 87:595-607 (2010) PMID:20186410 [CYP109B1]
